MNXR107033: 3-hydroxybenzoate,hydrogen-donor:oxygen oxidoreduxtase (2-hydroxylating)

Reaction: 3-hydroxybenzoate (MNXM1091763) + Reduced acceptor (MNXM1102419) + O2 (MNXM735438) = 2,3-dihydroxybenzoate (MNXM455) + Acceptor (MNXM8975) + H2O (WATER)
Not balanced or not checked.
EC numbers: 1.14.99.23 (3-hydroxybenzoate 2-monooxygenase)

The same reaction in each source database:
- KEGG R01508 (3-hydroxybenzoate,hydrogen-donor:oxygen oxidoreduxtase (2-hydroxylating)): 3-Hydroxybenzoate + Reduced acceptor + Oxygen <=> 2,3-Dihydroxybenzoate + Acceptor + H2O
